MNXR202664: reaction in the MetaNetX namespace

Reaction: (2S)-2-hydroxy-2-(thiophen-3-yl)acetonitrile (MNXM1379827) = 3-formylthiophene (MNXM150890) + hydrogen cyanide (MNXM727657)
Mass and charge balanced.

The same reaction in each source database:
- Rhea 77459: 3-formylthiophene + hydrogen cyanide = (2S)-2-hydroxy-2-(thiophen-3-yl)acetonitrile
